Organism: Brucella canis (strain ATCC 23365 / NCTC 10854 / RM-666)

Sub-pathway: menaquinol from 1,4-dihydroxy-2-naphthoate
Step 2 of 2: Ubiquinone/menaquinone biosynthesis C-methyltransferase UbiE, gene ubiE (BCAN_B1088), UniProt A9MCZ2, EC 2.1.1.163, 2.1.1.201
  a 2-demethylmenaquinol + S-adenosyl-L-methionine = a menaquinol + S-adenosyl-L-homocysteine + H(+) [RHEA:42640]
  a 2-methoxy-6-(all-trans-polyprenyl)benzene-1,4-diol + S-adenosyl-L-methionine = a 5-methoxy-2-methyl-3-(all-trans-polyprenyl)benzene-1,4-diol + S-adenosyl-L-homocysteine + H(+) [RHEA:28286]
  Evidence for the pathway: by sequence model

Pathway: menaquinone biosynthesis (quinol/quinone metabolism) in Brucella canis (strain ATCC 23365 / NCTC 10854 / RM-666).
